# Cytochrome c-type protein torC (torC, b0996, UniProt P33226)

Organism: Escherichia coli K-12 MG1655
Location: Cell inner membrane; Single-pass type II membrane protein
General function: Involved in iron ion binding
Specific function: Part of the anaerobic respiratory chain of trimethylamine-N-oxide reductase torA. Acts by transferring electrons from the membranous menaquinones to torA. This transfer probably involves an electron transfer pathway from menaquinones to the N-terminal domain of torC, then from the N-terminus to the C-terminus, and finally to torA. TorC apocytochrome negatively autoregulates the torCAD operon probably by inhibiting the torS kinase activity

## Reactions
Trimethylamine N-Oxide + 3 Hydrogen ion + Menaquinol 8 + 2 Electron => Trimethylamine + Water + 2 Hydrogen ion + menaquinone-8

## Metabolites
2-Demethylmenaquinol 8; 2-Demethylmenaquinone 8; Hydrogen ion; Menaquinol 8; NAD; NADH; Trimethylamine; Trimethylamine N-Oxide; Water

## Gene Ontology
Component: cell part; cell wall; external encapsulating structure; Gram-negative-bacterium-type cell wall; integral to membrane; intrinsic to membrane; membrane part; peptidoglycan-based cell wall
Function: binding; cation binding; electron carrier activity; heme binding; ion binding; iron ion binding; metal ion binding; transition metal ion binding

## References
PMID 10411745, PMID 9278503, PMID 11056172, PMID 11562502, PMID 16738553, PMID 8039676, PMID 8022286, PMID 8905232